Organism: Mus musculus
Source: CORUM
Purification: pull down
Reference: PMID 26487680

Subunits (6):
- Rbp1 (retinol binding protein 1, cellular): Retinol-binding protein 1
- Ino80 (INO80 complex subunit): DNA helicase INO80
- Kdm1a (lysine (K)-specific demethylase 1A): Lysine-specific histone demethylase 1A
- Taf5 (TATA-box binding protein associated factor 5): Transcription initiation factor TFIID subunit 5
- Hdac1 (histone deacetylase 1): Histone deacetylase 1
- Phb2 (prohibitin 2): Prohibitin-2

Complex: Hdac1-Ino80-Kdm1a-Phb2-Rbp1-Taf5 complex
Functions: regulation of transcription initiation from RNA polymerase II promoter
